Reaction: D-Sedoheptulose 7-phosphate + Glyceraldehyde 3-phosphate <-> D-Ribose 5-phosphate + D-Xylulose 5-phosphate (SABIO-RK)

Escherichia coli: transketolase (EC 2.2.1.1), tktA (P27302). Source: Transketolase A of Escherichia coli K12. Purification and properties of the enzyme from recombinant strains (PMID 7607225).
  D-Sedoheptulose 7-phosphate + Glyceraldehyde 3-phosphate => D-Xylulose 5-phosphate + D-Ribose 5-phosphate; rate law Michaelis-Menten; recombinant; pH 8.5, 30 °C; Vmax 0.001667 katal g^-1, Km(Glyceraldehyde 3-phosphate) 0.0021 M
Spinacia oleracea: transketolase (EC 2.2.1.1), O20250. Source: Purification, properties and in situ localization of the amphibolic enzymes D-ribulose 5-phosphate 3-epimerase and transketolase from spinach chloroplasts (PMID 9523694).
  D-Ribose 5-phosphate + D-Xylulose 5-phosphate => Glyceraldehyde 3-phosphate + D-Sedoheptulose 7-phosphate; tissue leaf; rate law Michaelis-Menten; pH 7.5; Km(D-Xylulose 5-phosphate) 6.7e-05 M, concentration(D-Ribose 5-phosphate) 0.002 M, kcat/Km(D-Xylulose 5-phosphate) 280 M^-1 s^-1, concentration(D-Xylulose 5-phosphate) 0 to 0.0009 M, kcat 0.0186 s^-1
  D-Ribose 5-phosphate + D-Xylulose 5-phosphate => D-Sedoheptulose 7-phosphate + Glyceraldehyde 3-phosphate; tissue leaf; rate law Michaelis-Menten; pH 7.5; Km(D-Ribose 5-phosphate) 0.00033 M, concentration(D-Xylulose 5-phosphate) 0.002 M, kcat/Km(D-Ribose 5-phosphate) 40 M^-1 s^-1, kcat 0.0148 s^-1, concentration(D-Ribose 5-phosphate) 0 to 0.0012 M